DDX39B (DEAD (Asp-Glu-Ala-Asp) box polypeptide 39B)
Signalling relations curated in SPIKE. Organism: Homo sapiens.

- Interacts with: PIAS2 (Y2H) [PMID 14667819, 17145710]; STRN4 (IP) [PMID 16169070]; TUBB3 (IP) [PMID 16169070]; TUBB4A (Y2H) [PMID 17145710]; DNM2 (IP) [PMID 16169070]; TDG (Y2H) [PMID 17145710]; ALYREF (Y2H) [PMID 14667819, 17145710]; RNF216 (Y2H) [PMID 16169070]; MED19 (Y2H) [PMID 17145710]; TUBB (Y2H) [PMID 16169070]; ZHX1 (IP) [PMID 16713569]; EXOSC9 (Y2H) [PMID 14667819, 17145710]; DDX39B (Y2H) [PMID 14667819]; DDX39B (Y2H) [PMID 14667819]; GRB2 (Y2H) [PMID 17145710]; YWHAG [PMID 15324660]; HNRNPLL (IP) [PMID 14667819, 16713569]; DNAJC14 (Y2H) [PMID 14667819]; SARNP (Y2H) [PMID 14667819]; HIPK2 (Y2H) [PMID 17145710]; PSMA1 (IP) [PMID 16713569]; RPS15A (Y2H) [PMID 14667819, 17145710]; DDX39A (Y2H) [PMID 14667819, 17145710]